Reaction: 1-18:2(9Z,12Z)-2-lysophosphatidylcholine + (9Z,12Z)-octadecadienoate = Phosphatidylcholine(18:2(9Z,12Z)/18:2(9Z,12Z)) + H2O
Not balanced or not checked.
Compounds:
- 1-18:2(9Z,12Z)-2-lysophosphatidylcholine (MNXM1091653; biggM:1agpc182)
- (9Z,12Z)-octadecadienoate (MNXM1108069; chebi:30245), C18H31O2, charge -1, SMILES CCCCC/C=C\C/C=C\CCCCCCCC(=O)[O-]
- Phosphatidylcholine(18:2(9Z,12Z)/18:2(9Z,12Z)) (MNXM1093777; biggM:pc182_9_12)
- H2O (WATER; mnx:WATER), H2O, charge 0, SMILES [H]O[H]

The same reaction in each source database:
- BiGG: H+ + Linoleic acid (all cis C18:2) n-6 + 1-18:2(9Z,12Z)-2-lysophosphatidylcholine = H2O H2O + Phosphatidylcholine(18:2(9Z,12Z)/18:2(9Z,12Z))

Names: Phospholipase A2 (18:2(9Z,12Z)/18:2(9Z,12Z) (phosphatidylcholine)

Source identifiers: BiGG PLA2PC_LNA_LNA_c
MetaNetX MNXR160890
